Reaction: L-leucine [side 1] + Na(+) [side 1] + L-citrulline [side 2] = L-leucine [side 2] + Na(+) [side 2] + L-citrulline [side 1]
Mass and charge balanced. Transport between compartments.
Compounds:
- L-leucine (MNXM1106761; chebi:57427), C6H13NO2, charge 0, SMILES CC(C)C[C@H]([NH3+])C(=O)[O-]
- Na(+) (MNXM27; chebi:29101), Na, charge 1, SMILES [Na+]
- L-citrulline (MNXM732471; chebi:57743), C6H13N3O3, charge 0, SMILES NC(=O)NCCC[C@H]([NH3+])C(=O)[O-]

The same reaction in each source database:
- BiGG: L-Leucine [cytosol] + Sodium [cytosol] + L-Citrulline [extracellular] = L-Citrulline [cytosol] + L-Leucine [extracellular] + Sodium [extracellular]

Names: Y+LAT2 Utilized transport

Source identifiers: BiGG r1961
MetaNetX MNXR105872
